L-SEP-tRNACys (cpd27372) in ModelSEED biochemistry

formula C31H39N12O26P4R, charge -4; SMILES *OP(=O)([O-])OC[C@H]1O[C@@H](n2ccc(N)nc2=O)[C@H](O)[C@@H]1OP(=O)([O-])OC[C@H]1O[C@@H](n2ccc(N)nc2=O)[C@H](O)[C@@H]1OP(=O)([O-])OC[C@H]1O[C@@H](n2cnc3c(N)ncnc32)[C@H](OC(=O)[C@@H]([NH3+])COP(=O)([O-])[O-])[C@@H]1O

Synonyms: an O-phospho-L-seryl-[tRNACys]

MetaCyc L-SEP-tRNACys

Formed in:
- ATP + phosphoserine + CYS-tRNAs <=> PPi + AMP + H+ + L-SEP-tRNACys (rxn21077, EC 6.1.1.27)
Consumed in:
- H+ + H2S + L-SEP-tRNACys <=> Phosphate + Charged-CYS-tRNAs (rxn21078, EC 2.5.1.73)